Pathway figure: Multidimensional Regulatory Network of Macrophage-Beta-cell Interactions in the Inflammatory Islet Microenvironment of T2DM
Paper: Interactions between islet-resident macrophages and β cells in diabetes. Danhuai Zhang, et al. Front Immunol. 2025;16(NA). PMC12336127, F1
Candidate Homo sapiens genes, from OCR of the figure and alias matching: GPR132, TLR4, NLRP3, MAFA, AXL, MERTK, ARG1, CXCL10, NOS2, TRAF3

Caption: Multidimensional Regulatory Network of Macrophage-β-cell Interactions in the Inflammatory Islet Microenvironment of T2DM. Under metabolic stress (A), hyperglycemic/hyperlipidemic environments activate the NLRP3 inflammasome in macrophages via TLR4/NF-κB, mtROS, and cGAS-STING pathways, leading to IL-1β/TNF-α secretion that impairs β-cell insulin secretion. The lipid peroxidation product 9(S)-HODE binds to the GPR132 receptor, activating the Gi/MAPK/NF-κB pathway and exacerbating M1 polarization. In macrophage phenotype dynamics (B), a high-fat diet (HFD) induces M2 polarization (upregulated Arg1/Retnla) via PPARγ signaling and TAM receptor imbalance (Mertk↑/Axl↓), promoting efferocytosis while increasing TGF-β secretion, which chronically suppresses β-cell function. Macrophages exhibit a mixed pro-inflammatory (M1) and pro-fibrotic (M2-like) phenotype. Regarding direct contact and exosome-mediated interactions (C), macrophages transfer IL-1β to β-cells via pseudopodia, activating NLRP3/NF-κB pathways (aggravated by Siglec-7 downregulation). In exosome crosstalk, M1-derived exosomes (M1-Exos) deliver miR-212-5p to inhibit β-cell Akt/GSK-3β signaling, while β-cell-derived miR-29 exosomes (βmiR-29-Exos) activate macrophage NF-κB/CXCL10, recruiting monocyte infiltration and forming a pro-inflammatory feedback loop. In epigenetic and transcriptional dysregulation (D), Kdm5a-mediated H3K4 demethylation suppresses inflammatory genes to preserve β-cell function, while its deficiency impairs GSIS. Chronic inflammation downregulates transcription factors (PDX-1/MafA) and upregulates progenitor markers (Nanog/Pou5f1), inducing β-cell dedifferentiation and insulin secretion failure
